# Rivoceranib mesylate (USAN)
KEGG drug D11289
Also called: Alitan (TN)

## Properties
- Formula: C24H23N5O. CH4SO3
- Exact mass: 493.1784
- Mol weight: 493.58

## Efficacy
- Antineoplastic, Receptor tyrosine kinase inhibitor

## Targets
- VEGFR2 (KDR)

## Pathways of the targets
- MAPK signaling pathway (hsa04010)
- PI3K-Akt signaling pathway (hsa04151)
- VEGF signaling pathway (hsa04370)

## Class
- Antineoplastic
- DG01918  Tyrosine kinase inhibitor
- DG01917  Receptor tyrosine kinase inhibitor

## Classification
- Anatomical Therapeutic Chemical (ATC) classification > L ANTINEOPLASTIC AND IMMUNOMODULATING AGENTS > L01 ANTINEOPLASTIC AGENTS > L01E PROTEIN KINASE INHIBITORS > L01EK Vascular endothelial growth factor receptor (VEGFR) tyrosine kinase inhibitors > L01EK05 Rivoceranib
- Drug groups > Antineoplastic > DG01918  Tyrosine kinase inhibitor > DG01917  Receptor tyrosine kinase inhibitor > DG02966  Rivoceranib
- Target-based classification of drugs > Protein kinases > Receptor tyrosine kinases (RTK) > VEGFR family > VEGFR2 (KDR)

## Comment
- ATC code: L01EK05
- Chemical structure group: DG02966

## Cross-references
- CAS: 1218779-75-9
- PubChem: 384585267
